SNX18: innate immunity interactions
Curated in InnateDB. Organism: Homo sapiens.

- FASLG interacts with SNX18 (physical association). affinity chromatography technology, PMID 19807924; coimmunoprecipitation, epithelial cell, embryonic kidney cell line, PMID 24291222